Causal activity model. Organism: Danio rerio.

1. activity of smoc1 [mutant phenotype: PMID 32209485]
   is causally upstream of or within pectoral fin morphogenesis [mutant phenotype: PMID 32209485]

2. activity of smoc1 [mutant phenotype: PMID 32209485]
   is causally upstream of or within positive regulation of BMP signaling pathway [mutant phenotype: PMID 32209485]

Gene products: smoc1

Model: ZDB-PUB-200403-177